# benzylmalate synthase
KEGG ortholog K17748
Symbol: hphA
EC: 2.3.3.-

Reactions catalysed
  Phenylpyruvate + Acetyl-CoA + H2O <=> 2-Benzylmalic acid + CoA (R10500)

Pathways
  Phenylalanine, tyrosine and tryptophan biosynthesis (map00400)
  Metabolic pathways (map01100)

References
  Koketsu K et al. Identification of homophenylalanine biosynthetic genes from the cyanobacterium Nostoc punctiforme PCC73102 and application to its microbial production by Escherichia coli. Appl Environ Microbiol 79:2201-8 (2013) doi:10.1128/AEM.03596-12
